Reaction: acetyl-CoA + oxaloacetate = malonyl-CoA + pyruvate
Mass and charge balanced.
Compounds:
- acetyl-CoA (MNXM1104266; chebi:57288), C23H34N7O17P3S, charge -4, SMILES CC(=O)SCCNC(=O)CCNC(=O)[C@H](O)C(C)(C)COP(=O)([O-])OP(=O)([O-])OC[C@H]1O[C@@H](N2C=NC3=C2N=CN=C3N)[C@H](O)[C@@H]1OP(=O)([O-])[O-]
- oxaloacetate (MNXM46; chebi:16452), C4H2O5, charge -2, SMILES O=C([O-])CC(=O)C(=O)[O-]
- malonyl-CoA (MNXM1106093; chebi:57384), C24H33N7O19P3S, charge -5, SMILES CC(C)(COP(=O)([O-])OP(=O)([O-])OC[C@H]1O[C@@H](N2C=NC3=C2N=CN=C3N)[C@H](O)[C@@H]1OP(=O)([O-])[O-])[C@@H](O)C(=O)NCCC(=O)NCCSC(=O)CC(=O)[O-]
- pyruvate (MNXM23; chebi:15361), C3H3O3, charge -1, SMILES CC(=O)C(=O)[O-]

The same reaction in each source database:
- KEGG: Malonyl-CoA + Pyruvate <=> Acetyl-CoA + Oxaloacetate
- ModelSEED: Pyruvate + Malonyl-CoA = Acetyl-CoA + Oxaloacetate
- VMH: Pyruvate + Malonyl-CoA => Acetyl-CoA + Oxaloacetate

Names: malonyl-CoA:pyruvate carboxytransferase; Malonyl-CoA:pyruvate carboxytransferase; Malonyl-CoA:pyruvate carboxyltransferase; R00353; methylmalonyl-CoA carboxytransferase
EC numbers: 2.1.3.1 (methylmalonyl-CoA carboxytransferase)
Source identifiers: KEGG R00353, ModelSEED rxn00258, VMH MALCOAPYRCT
MetaNetX MNXR106487
